Gene set: VALINE_DEGRADATION_I
Species: Arabidopsis thaliana
Database: PlantGSEA
Description: valine degradation I
Collection: other

Genes (26):
AIM1, ALDH2B4, ALDH2B7, ALDH3F1, ALDH3H1, ALDH6B2, AT1G06550, AT3G24360, AT3G60510, AT4G13360, AT4G16800, AT4G31810, AT5G09300, ATBCAT-5, BCAT-1, BCAT-2, BCAT3, BCAT7, BCE2, CHY1, DIN4, ECHIA, IVD, MFP2, mtLPD2,
PAS2
